Organism: Photobacterium profundum SS9
Source: RegPrecise 3
Regulator type: Transcription factor
Regulation mode: repressor
Size: 8 genes in 6 operons
Method: comparative genomics reconstruction; positions are relative to the first gene's start codon

Regulated operons:
- fadH. Site: ATGTAAACAAATGTTTGAAA at -76 (score 5.5). Genes: fadH (PBPRA2594): 2,4-dienoyl-CoA reductase [NADPH] (EC 1.3.1.34).
- fadB-fadA. Sites: GGTTAAACAATTGTTTTAAA at -128 (score 5); TTTTAAATAAGTGTTGAAAT at -115 (score 4.9). Genes: fadB (PBPRA0064): Enoyl-CoA hydratase (EC 4.2.1.17) / Delta(3)-cis-delta(2)-trans-enoyl-CoA isomerase (EC 5.3.3.8) / 3-hydroxyacyl-CoA dehydrogenase (EC 1.1.1.35) / 3-hydroxybutyryl-CoA epimerase (EC 5.1.2.3); fadA (PBPRA0063): 3-ketoacyl-CoA thiolase (EC 2.3.1.16) @ Acetyl-CoA acetyltransferase (EC 2.3.1.9).
- SO3908. Site: AGTTAAACGTATGTTTGAAT at -69 (score 5.5). Genes: SO3908 (PBPRA2339): Enoyl-CoA hydratase (EC 4.2.1.17).
- fadL2. Sites: TTCTAAACGCCCGTTTTATT at -373 (score 5.1); TTTAAAACGGTTGTTTTAAA at -355 (score 5.5). Genes: fadL2 (PBPRA2573): Long-chain fatty acid transport protein.
- fadI-fadJ. Site: AATAAAACATTTGTTTGAAA at -135 (score 5.7). Genes: fadI (PBPRA0961): 3-ketoacyl-CoA thiolase (EC 2.3.1.16) @ Acetyl-CoA acetyltransferase (EC 2.3.1.9); fadJ (PBPRA0962): Enoyl-CoA hydratase (EC 4.2.1.17) / Delta(3)-cis-delta(2)-trans-enoyl-CoA isomerase (EC 5.3.3.8) / 3-hydroxyacyl-CoA dehydrogenase (EC 1.1.1.35) / 3-hydroxybutyryl-CoA epimerase (EC 5.1.2.3).
- fadD. Site: AATTATACACTCGTTTAAAA at -179 (score 5.4). Genes: fadD (PBPRB0510): Long-chain-fatty-acid--CoA ligase (EC 6.2.1.3).

Regulon: PsrA regulon
Biological process: Fatty acid degradation
Effector: Oleate
Regulator family: TetR
Regulog: PsrA - Vibrionales
